cdiGMP (cpd15167) in ModelSEED biochemistry

formula C20H22N10O14P2, charge -2, mass 688.0; SMILES Nc1nc2c(ncn2[C@@H]2O[C@@H]3COP(=O)([O-])O[C@H]4[C@@H](O)[C@H](n5cnc6c(=O)[nH]c(N)nc65)O[C@@H]4COP(=O)([O-])O[C@H]3[C@H]2O)c(=O)[nH]1; InChIKey PKFDLKSEZWEFGL-MHARETSRSA-L

Synonyms: 3',3'-c-di-GMP; 3',5'-Cyclic diGMP; 3',5'-Cyclic diguanylic acid; Bis-(3',5')-cyclic diGMP; Cyclic di-3',5'-guanylate; bis-(3'-5')-cyclic dimeric guanosine monophosphate; c-di-GMP; c-di-guanylate

KEGG C16463; MetaCyc C-DI-GMP; ChEBI 58805

Formed in:
- 2 GTP <=> 2 PPi + cdiGMP (rxn07846, EC 2.7.7.65)
Consumed in:
- H2O + cdiGMP <=> H+ + 5'-Phosphoguanylyl(3'->5')guanosine (rxn14146, EC 3.1.4.52)
- 2 H2O + cdiGMP => 2 H+ + 2 GMP (rxn53383)